Pseudomonas aeruginosa UCBPP-PA14 (BioModels MODEL2106110001): Purine metabolism
Organism: Pseudomonas aeruginosa UCBPP-PA14
62 reactions and 45 genes.

- H2O + GTP <-> H+ + Guanosine + Triphosphate in the cytosol. Nucleoside triphosphate tripolyhydrolase (EC 3.1.3.5), encoded by dgt [PA14_49840] or PA14_24730.
- H2O + dGTP <-> H+ + Deoxyguanosine + Triphosphate in the cytosol. Nucleoside triphosphate tripolyhydrolase (EC 3.1.5.1), encoded by dgt [PA14_49840] or PA14_24730.
- ADP + trdrd -> H2O + dADP + trdox in the cytosol. Ribonucleoside-diphosphate reductase (ADP) (EC 1.17.4.1), encoded by nrdA [PA14_49460] and nrdB [PA14_49470].
- ATP + dAMP <-> ADP + dADP in the cytosol. Deoxyadenylate kinase (EC 2.7.4.11, 2.7.4.3), encoded by adk [PA14_16700]. *JAB 02/18/14 - Transposon insertion for this gene is at very tail end of sequence, likely not disabling gene (is predicted essential in other species), adding gene to essential gene list
- ATP + dADP <-> ADP + dATP in the cytosol. Nucleoside-diphosphate kinase (ATP:dADP) (EC 2.7.4.6), encoded by ndk [PA14_14820].
- GDP + trdrd -> H2O + dGDP + trdox in the cytosol. Ribonucleoside-diphosphate reductase (GDP) (EC 1.17.4.1), encoded by nrdA [PA14_49460] and nrdB [PA14_49470].
- ATP + dGDP <-> ADP + dGTP in the cytosol. Nucleoside-diphosphate kinase (ATP:dGDP) (EC 2.7.4.6), encoded by ndk [PA14_14820].
- ATP + dGMP <-> ADP + dGDP in the cytosol. Deoxyguanylate kinase (dGMP:ATP) (EC 2.7.4.12, 2.7.4.8), encoded by gmk [PA14_70440].
- H2O + H+ + Guanine -> NH3 + XAN in the cytosol. guanine deaminase (EC 3.5.4.3), encoded by gda1 [PA14_44770] or guaD [PA14_01660].
- H2O + NAD + HYXN <-> NADH + H+ + XAN in the cytosol. Hypoxanthine dehydrogenase (EC 1.1.1.204, 1.17.1.4), encoded by xdhB [PA14_44740] and xdhA [PA14_44710] and PA14_44760. *JAB 06/25/14 - matches MetaCyc cofactor usage, changed GPR to and relationship and added PA1522 (xdhC)
- H2O + NAD + XAN -> NADH + H+ + Urate in the cytosol. Xanthine dehydrogenase (EC 1.1.1.204, 1.17.1.4), encoded by xdhB [PA14_44740] and xdhA [PA14_44710] and PA14_44760. *JAB 06/25/14 - matches MetaCyc cofactor usage, changed GPR to and relationship and added PA1522 (xdhC)
- 2 H2O + O2 + Urate -> CO2 + H2O2 + Allantoin in the cytosol. uricase (EC 1.7.3.3), encoded by PA14_34050. *ASB 03/24/14 - This is a multistep reaction, part of which is spontaneous. How to determine EC number?
- H2O + Allantoin <-> H+ + Allantoate in the cytosol. Allantoinase (EC 3.5.2.5), no gene assigned.
- H2O + Allantoate <-> Urea + Ureidoglycolate in the cytosol. Allantoate amidinohydrolase  reversible (EC 3.5.3.4), encoded by alc [PA14_44850].
- H2O + 2 H+ + Ureidoglycolate -> CO2 + 2 NH3 + Glyoxalate in the cytosol. Ureidoglycolate hydrolase (EC 3.5.3.19), encoded by allA [PA14_44860].
- H2O [cytosol] + ATP [cytosol] + H+ [cytosol] + K+ [extracellular] -> ADP [cytosol] + Phosphate [cytosol] + 2 H+ [extracellular] + K+ [cytosol]. H+/K+-exchanging ATPase, encoded by kdpB [PA14_43380] or kdpC [PA14_43370] or kdpA [PA14_43400]. *DDP 06/16/20 changed to irreversible to resolve ATP generating loop *ASB 03/28/14 - tentative subsystem assignment
- ATP -> PPi + cAMP + H+ in the cytosol. Adenylate cyclase (EC 4.6.1.1), encoded by exoY [PA14_36345] or cyaA [PA14_69610] or cyaB [PA14_22620].
- H2O + AppppA -> 2 ADP in the cytosol. Ap4A hydrolase (EC 3.6.1.41), encoded by apaH [PA14_07700].
- ATP + GTP <-> AMP + Guanosine 5'-triphosphate,3'-diphosphate in the cytosol. GTP diphosphokinase (EC 2.7.6.5), encoded by relA [PA14_52180].
- ATP + trdrd -> H2O + dATP + trdox in the cytosol. Ribonucleoside triphosphate reductase  ATP (EC 1.17.4.2), encoded by nrdD [PA14_39690].
- CTP + trdrd -> H2O + dCTP + trdox in the cytosol. Ribonucleoside triphosphate reductase  CTP (EC 1.17.4.2), encoded by nrdD [PA14_39690].
- GTP + trdrd -> H2O + dGTP + trdox in the cytosol. Ribonucleoside triphosphate reductase  GTP (EC 1.17.4.2), encoded by nrdD [PA14_39690].
- UTP + trdrd -> H2O + dUTP + trdox in the cytosol. Ribonucleoside triphosphate reductase  UTP (EC 1.17.4.2), encoded by nrdD [PA14_39690].
- H2O + AMP -> Phosphate + H+ + Adenosine in the cytosol. 5'-nucleotidase (AMP) (EC 3.1.3.5), encoded by surE [PA14_17450].
- H2O + Adenosine <-> D-Ribose + Adenine in the cytosol. Adenosine hydrolase (EC 3.2.2.1, 3.2.2.7, 3.2.2.8), encoded by nuh [PA14_01760].
- H2O + Inosine <-> D-Ribose + HYXN in the cytosol. Inosine hydrolase (EC 3.2.2.1, 3.2.2.2, 3.2.2.8), encoded by nuh [PA14_01760].
- PRPP + HYXN -> PPi + IMP + H+ in the cytosol. Hypoxanthine phosphoribosyltransferase (Hypoxanthine) (EC 2.4.2.8), encoded by hpt [PA14_61460]. *JAB 01/31/14 - switched reaction directionality syntax, function still matches SEED/MetaCyc
- H2O + NAD + IMP <-> NADH + H+ + XMP in the cytosol. IMP dehydrogenase (EC 1.1.1.205), encoded by guaB [PA14_15310].
- H2O + XMP -> Phosphate + H+ + Xanthosine in the cytosol. 5'-nucleotidase (XMP) (EC 3.1.3.5), encoded by surE [PA14_17450].
- H2O + ATP + L-Glutamine + XMP -> PPi + AMP + L-Glutamate + 2 H+ + GMP in the cytosol. GMP synthase (EC 6.3.5.2), encoded by guaA [PA14_15340]. *JAB 09/02/14 - switched from glutamine metabolism to purine metabolism; JAB 02/19/14 - PA1742 removed to make PA3769 essential gene (correct IV), PA1742 (pauD) is shortened section only performing one function of PA3769 (guaA)
- H2O + GMP -> Phosphate + H+ + Guanosine in the cytosol. 5'-nucleotidase (GMP) (EC 3.1.3.5), encoded by surE [PA14_17450].
- ATP + GMP <-> ADP + GDP in the cytosol. Guanylate kinase (GMP:ATP) (EC 2.7.4.8), encoded by gmk [PA14_70440].
- H2O + IMP -> Phosphate + H+ + Inosine in the cytosol. 5'-nucleotidase (IMP) (EC 3.1.3.5), encoded by surE [PA14_17450].
- H2O + IMP <-> FAICAR in the cytosol. IMP cyclohydrolase (EC 3.5.4.10), encoded by purH [PA14_64200]. *JAB 02/18/14 - PA4854 essential during in vivo infection, auxotrophic on minimal media (so reaction essentiality in LB is not terribly wrong)
- 10-Formyltetrahydrofolate + AICAR <-> Tetrahydrofolate + FAICAR in the cytosol. Phosphoribosylaminoimidazolecarboxamide formyltransferase (EC 2.1.2.3), encoded by purH [PA14_64200]. *JAB 02/18/14 - PA4854 essential during in vivo infection, auxotrophic on minimal media (so reaction essentiality in LB is not terribly wrong)
- GTP + L-Aspartate + IMP -> Phosphate + GDP + 2 H+ + Adenylosuccinate in the cytosol. Adenylosuccinate synthase (EC 6.3.4.4), encoded by purA [PA14_65230]. *JAB 02/18/14 - PA4938 added to essential genes list after determining PGD error in listing transposon mutant
- Adenylosuccinate <-> AMP + Fumarate in the cytosol. Adenylsuccinate lyase (EC 4.3.2.2), encoded by purB [PA14_30110]. *JAB 02/18/14 - PA3516 and PA1517 both are potential adenylosuccinate lyases, but PA2629 is predicted essential in Manoil library and likely the main driver of this reaction
- SAICAR <-> Fumarate + AICAR in the cytosol. Adenylosuccinate lyase (EC 4.3.2.2), encoded by purB [PA14_30110]. *JAB 02/18/14 - PA3516 and PA1517 both are potential adenylosuccinate lyases, but PA2629 is predicted essential in Manoil library and likely the main driver of this reaction
- H2O + H+ + Adenine -> NH3 + HYXN in the cytosol. adenine deaminase (EC 3.5.4.2), encoded by add [PA14_01830].
- PRPP + Adenine -> PPi + AMP + H+ in the cytosol. Adenine phosphoribosyltransferase (EC 2.4.2.7, 2.4.2.8), encoded by apt [PA14_44500]. *JAB 01/28/14 - reaction just written backwards according to MetaCyc, switched (?)
- H2O + AMP <-> ribose-5-phosphate + Adenine in the cytosol. AMP nucleosidase (EC 3.2.2.4), encoded by PA14_12490.
- H2O + H+ + Adenosine -> NH3 + Inosine in the cytosol. Adenosine deaminase (EC 3.5.4.4), encoded by add [PA14_01830].
- ATP + Adenosine <-> ADP + AMP in the cytosol. Adenosine kinase (EC 2.7.1.20, 2.7.1.74), encoded by rbsK [PA14_39280].
- H2O + dAMP -> Phosphate + H+ + Deoxyadenosine in the cytosol. 5'-nucleotidase (dAMP) (EC 3.1.3.5, 3.1.3.89), encoded by surE [PA14_17450].
- H2O + H+ + Deoxyadenosine -> NH3 + Deoxyinosine in the cytosol. Deoxyadenosine deaminase (EC 3.5.4.4), encoded by add [PA14_01830].
- H2O + dGMP -> Phosphate + H+ + Deoxyguanosine in the cytosol. 5'-nucleotidase (dGMP) (EC 3.1.3.5, 3.1.3.89), encoded by surE [PA14_17450].
- AMP + ITP <-> ADP + IDP in the cytosol. adentylate kinase (ITP) (EC 2.7.4.3), encoded by adk [PA14_16700].
- ATP + AMP -> 2 ADP in the cytosol. Adenylate kinase (EC 2.7.4.3), encoded by adk [PA14_16700]. *DDP 06/16/20 changed to irreversible to resolve ATP generating loop
- AMP + GTP -> ADP + GDP in the cytosol. adentylate kinase (GTP) (EC 2.7.4.4), encoded by adk [PA14_16700]. *DDP 06/16/20 changed to irreversible to resolve ATP generating loop *ASB 03/28/14 - tentative subsystem assignment
- ATP + GDP <-> ADP + GTP in the cytosol. Nucleoside-diphosphate kinase (ATP:GDP) (EC 2.7.4.6), encoded by ndk [PA14_14820].
- PRPP + Guanine -> PPi + GMP + H+ in the cytosol. Guanine phosphoribosyltransferase (EC 2.4.2.22, 2.4.2.7, 2.4.2.8), encoded by hpt [PA14_61460]. *JAB 01/31/14 - swapped reaction direction syntax, functionality same as in SEED/MetaCy
- ATP + Glycine + 5-Phosphoribosylamine -> ADP + Phosphate + H+ + GAR in the cytosol. Phosphoribosylglycinamide synthase (EC 6.3.4.13), encoded by purD [PA14_64220]. *JAB 02/18/14 - PA4855 essential during in vivo infection, auxotrophic on minimal media (so reaction essentiality in LB is not terribly wrong)
- 10-Formyltetrahydrofolate + GAR -> H+ + Tetrahydrofolate + N-Formyl-GAR in the cytosol. Phosphoribosylglycinamide formyltransferase (EC 2.1.2.2), encoded by purN [PA14_52050] or purT [PA14_15890]. * JCT gene PA0836 has been deleted from this reaction. The reaction is turned irreversible: The reverse reaction is accounted for by rxn00691
- H2O + ATP + L-Glutamine + N-Formyl-GAR -> ADP + Phosphate + L-Glutamate + H+ + 5'-Phosphoribosylformylglycinamidine in the cytosol. Phosphoribosylformylglycinamidine synthase (EC 6.3.5.3), encoded by purL [PA14_15740].
- ATP + 5'-Phosphoribosylformylglycinamidine <-> ADP + Phosphate + H+ + AIR in the cytosol. Phosphoribosylaminoimidazole synthase (EC 6.3.3.1), encoded by purM [PA14_52040].
- ATP + H2CO3 + AIR <-> ADP + Phosphate + H+ + 5'-Phosphoribosyl-4-carboxy-5-aminoimidazole in the cytosol. NCAIR synthetase and NCAIR mutase, encoded by purK [PA14_71600] and purE [PA14_71620]. *JAB 01/20/13 - Found during evaluation of CoA synthesis requirements in J2315 mod, added with rxn05256
- H+ + 5'-Phosphoribosyl-4-carboxy-5-aminoimidazole -> CO2 + AIR in the cytosol. Phosphoribosylaminoimidazole carboxylase (EC 4.1.1.21), encoded by purK [PA14_71600] or purE [PA14_71620].
- H2O + ATP + CO2 + AIR -> ADP + Phosphate + 2 H+ + 5'-Phosphoribosyl-4-carboxy-5-aminoimidazole in the cytosol. phosphoribosylaminoimidazole carboxylase (ATP-dependent), encoded by purK [PA14_71600]. *ASB 03/28/14 - tentative subsystem assignment
- ATP + L-Aspartate + 5'-Phosphoribosyl-4-carboxy-5-aminoimidazole -> ADP + Phosphate + 2 H+ + SAICAR in the cytosol. phosphoribosylaminoimidazolesuccinocarboxamide synthase (EC 6.3.2.6), encoded by purC [PA14_51240].
- ATP + Formate + GAR -> ADP + Phosphate + H+ + N-Formyl-GAR in the cytosol. GAR transformylase-T (EC 2.1.2.-), encoded by purT [PA14_15890]. * JCT gene PA0836 has been deleted from this reaction
- H2O + Guanosine 3',5'-bis(diphosphate) -> PPi + GDP in the cytosol. Guanosine-3',5'-bis(diphosphate) 3'-diphosphatase (EC 3.1.7.2), encoded by spoT [PA14_70470].
- H+ + 5-phosphoribosyl-5-carboxyaminoimidazole -> 5'-Phosphoribosyl-4-carboxy-5-aminoimidazole in the cytosol. 5-carboxyamino-1-(5-phospho-D-ribosyl)imidazole carboxymutase (EC 5.4.99.18), encoded by purE [PA14_71620]. *ASB 03/28/14 - tentative subsystem assignment; JAB 01/28/14 - reaction bounds appeared to be set opposite formula directionality

Genes: xdhB, xdhA, PA14_44760, guaB, purN, purT, dgt, PA14_24730, nrdA, nrdB, gda1, guaD, kdpB, kdpC, kdpA, exoY, cyaA, cyaB, purK, purE, nuh, add, apaH, relA, purM, purC, allA, alc, apt, nrdD, rbsK, PA14_34050, purB, surE, adk, purL, guaA, ndk, PA14_12490, hpt, purH, purD, purA, gmk, spoT